Ethylene Glycol Degradation

Organism: Pseudomonas aeruginosa PAO1
Source: PAMDB

Proteins:
Betaine aldehyde dehydrogenase (betB, PA5373)

Metabolites:
NADH; Water; Glycolaldehyde; Hydrogen Ion; NAD; Glycolic acid